Pathway figure: Implementing the right care in the right place at the right time for non-alcoholic fatty liver disease (NAFLD-RRR study): a study protocol for a community care pathway for people with type 2 diabetes
Paper: Implementing the right care in the right place at the right time for non-alcoholic fatty liver disease (NAFLD-RRR study): a study protocol for a community care pathway for people with type 2 diabetes. Lucy Gracen, et al. BMC Health Serv Res. 2022;22:487. PMC9004198, F1

Caption: Flow diagram of initial recruitment strategy and patient flow through the NAFLD-RRR pathway. USS Ultrasound Scan; LSM Liver Stiffness Measurement; CAP Controlled Attenuation Parameter; LFTs Liver Function Tests; FIB-4 Fibrosis-4 Score; NFS Non-alcoholic Fatty Liver Disease Score; GP General Practitioner
